# mmu-miR-344f-3p

Organism: Mus musculus
Source: miRTarBase
Content: experimentally tested microRNA to target interactions; genes are those of the organism named

Weak evidence from HITS-CLIP, PMID 21258322 (10):
Drgx, Fsd1l, Gm14325, Gm14326, Gon7, Moap1, Msl1, Myo1c, Ptp4a2, Tcf3

Weak evidence from HITS-CLIP, PMID 23142080 (2):
- Zfp617 (zinc finger protein 617)
- Zfp955b (zinc finger protein 955B)

Weak evidence from HITS-CLIP, PMID 23597149 (2):
Serpinf2, Mcl1

Weak evidence from HITS-CLIP, PMID 25083871 (3):
Cog3, Pik3r3, Sms
